Organism: Homo sapiens
Source: miRTarBase
Content: experimentally tested microRNA to target interactions; genes are those of the organism named

Weak evidence from HITS-CLIP, PMID 23313552 (2):
- TSC22D2 (TSC22 domain family member 2)
- CDKN2B (cyclin dependent kinase inhibitor 2B)

Weak evidence from HITS-CLIP, PMID 23824327 (5):
MTO1, ZYG11B, ZBTB7A, FHDC1, SOX4

Weak evidence from HITS-CLIP, PMID 24906430 (1):
ERBB2

Weak evidence from HITS-CLIP, PMID 27418678 (4):
- SWSAP1 (SWIM-type zinc finger 7 associated protein 1)
- CCR6 (C-C motif chemokine receptor 6)
- ATXN7L1 (ataxin 7 like 1)
- TKFC (triokinase and FMN cyclase)

Weak evidence from PAR-CLIP, PMID 22012620 (2):
RNF149, SGO1

Weak evidence from PAR-CLIP, PMID 26701625 (2):
- POLE (DNA polymerase epsilon, catalytic subunit)
- TRIM6 (tripartite motif containing 6)

microRNA: hsa-miR-4790-5p
